Pathway figure: Retinitis Pigmentosa: Progress in Molecular Pathology and Biotherapeutical Strategies
Paper: Retinitis Pigmentosa: Progress in Molecular Pathology and Biotherapeutical Strategies. Wanqin Liu, et al. Int J Mol Sci. 2022 May;23(9):4883. PMC9101511, F3
Possible Homo sapiens genes, matched automatically to the figure's text: ULK1, ULK2, AGL, TRIL, TRADD, FADD, TAB2, 100187907, TAB3, GSDMD
Possible Mus musculus genes, matched automatically to the figure's text: Hip1, Ulk1, Ulk2, Agl, Tril, Tradd, Rip, Fadd, Tab2, Tab3, ap, Gsdmd

Caption: Part of the cell death mechanism. Schematic diagrams are represented as: (a) Activation of multiple protein complexes by caspase-8 induces caspase-dependent apoptosis; (b) AIF-mediated mitochondrial pathway induces caspase-independent apoptosis; (c) Necroptosis performed by RIPK1 and/or RIPK3; (d) Pyroptosis caused by the immune response activation of caspase family members; (e) Ferroptosis caused by the excessive oxidation of membrane lipids; (f) Atg family-mediated autophagy-dependent cell death.
